An enzyme

Name of this enzyme: inulin endo fructotransferase (reducing-end-DFA-III-forming)
EC 4.2.2.30
Also called: endo-type inulin fructotransferase

[Orthologs]
  inulin endo fructotransferase small subunit (K28718)
  inulin endo fructotransferase large subunit (K06036)
